Post-pandrial increase in insulin leads to induction of lipogenesis and inhibition of lipolysis
Contributions Of Adipocyte Lipid Metabolism To Body Fat Content And Implications For The Treatment Of Obesity. Genevieve Marcelin, et al. Curr Opin Pharmacol. ;10(5):588-593. PMC2945394, Figure 1

(A) Post-pandrial increase in insulin leads to induction of lipogenesis and inhibition of lipolysis. Lipoprotein lipase (LPL) is the rate-limiting enzyme for the import of triglyceride-derived fatty acids from VLDL or chylomicrons for storage by the adipose tissue. Uptake of free fatty acids (FFA) involves passive diffusion through the lipid bilayer or protein-facilitated transfer. Within the adipocytes, FA are activated into acyl-CoA and 3 acyl-CoA are esterified with glycerol to form triglycerides (TG) stored into the lipid droplet. Additionally, insulin triggers glucose and amino acid (AA) transport into adipocytes that are metabolized into acetyl-CoA. ACC (Acetyl-CoA carboxylase) which converts acetyl-CoA to malonyl-CoA is the commited step of FA synthesis pathway. Leptin antagonizes lipogenesis and promotes lipolysis. (B) In some situations, white adipocytes can acquire brown adipocytes features and lipid stores are mobilized. Sequential breakdown of intracellular TG (lipolysis) provides FA and glycerol. Diglyceride formation (DG) is catalysed by HSL and ATGL, DG are hydrolysed by HSL and monoglyceride catabolizing involve MGL. Insulin and leptin have opposing action on lipolysis. FA and glycerol can be liberated in the circulation or FA can be oxidized in mitochondria. Fatty acid oxidation (FAO) forms substrates for the respiratory chain (RESP). ATP or heat can be produced by the discharge of the intermembrane space proton gradient via the ATP synthase or UCP, respectively. Leptin has been shown to exert direct and indirect stimulation in FAO. Abbreviations: CoA: coenzyme A, Glycerol-P: phospho-glycerol, PERA: perilipin A, GLUT: glucose transporter, VLDL: very low density lipoprotein, N: nucleus, ATGL: adipose triglyceride lipase, HSL: hormone sensitive lipase, MGL: monoglyceride lipase, DG: diglyceride, MG: monoglyceride, UCP: uncoupling protein, ATP-S: ATP-synthase, .

Automatic matches of the figure's words to Homo sapiens gene names (unchecked): LPL, ACY1, TG
